P2RX2 (Homo sapiens): relations recorded in Comparative Toxicogenomics Database
Pathway Commons computed the links between genes from records about chemicals. Many just mean that two genes share a chemical or a treatment in the cited papers.

P2RX2 has its expression controlled by INS [PMID 28628672].
P2RX2 is affected by 3-isobutyl-1-methyl-7H-xanthine [PMID 28628672]; N-methyl-4-phenylpyridinium [PMID 24810058]; Resveratrol [PMID 23557933]; aristolochic acid A [PMID 33212167]; benzo[a]pyrene [PMID 27901495]; bisphenol A [PMID 28628672]; dexamethasone [PMID 28628672]; doxorubicin [PMID 16404146]; indometacin [PMID 28628672]; quercitrin [PMID 25193878]; urethane [PMID 28818685]; valproic acid [PMID 29154799].
P2RX2 is in a complex with P2RX3.